Reaction: pool <-> Caspase-9 (SABIO-RK)

Homo sapiens: enzyme, CASP9 (P55211). Source: Mathematical modeling identifies inhibitors of apoptosis as mediators of positive feedback and bistability (PMID 16978046).
  pool => Caspase-9